Regulon: Fur regulon
Species: Gluconacetobacter diazotrophicus PAl 5
Database: RegPrecise 3
Biological process: Iron homeostasis
Effector: Iron ion, (Fe2+)
Regulator family: FUR
Regulator locus tag: Gdia_2101
Regulog: Fur - Rhodospirillales
Regulator type: Transcription factor
Regulation mode: repressor (activator)
Size: 13 genes in 5 operons
Method: comparative genomics reconstruction; positions are relative to the first gene's start codon

Regulated operons:
- omp1-Gdia_2590-COG3182-PF11804. Site: ATTGCGAATCAGTCTCATT at -57 (score 5.6). Genes: omp1 (Gdia_2591): TonB-dependent siderophore receptor; Gdia_2590: Hypothetical protein; COG3182 (Gdia_2589): PepSY-associated TM helix domain protein; PF11804 (Gdia_2588): iron uptake protein.
- SSF49503-mtr2-COG3470. Site: AATGCGAACCAGTCGCGTT at -53 (score 4.9). Genes: SSF49503 (Gdia_1357): Cupredoxin; mtr2 (Gdia_1356): High-affinity Fe2+/Pb2+ permease; COG3470 (Gdia_1355): Uncharacterized protein probably involved in high-affinity Fe2+ transport.
- Gdia_0995. Site: TATGCAAGTAACTTGCATT at -42 (score 5). Genes: Gdia_0995: Short-chain dehydrogenase/reductase.
- omp2-Gdia_1949-Gdia_1950. Site: ATTGTGAGTAATTCGCATT at -65 (score 5.3). Genes: omp2 (Gdia_1948): TonB-dependent siderophore receptor; Gdia_1949: 2OG-Fe(II) oxygenase; Gdia_1950: Sel1 domain protein repeat-containing protein.
- omp3-Gdia_2045. Site: GTTGAGAATGATTATCATT at -57 (score 5.3). Genes: omp3 (Gdia_2044): TonB-dependent siderophore receptor; Gdia_2045: Sel1 domain protein repeat-containing protein.
